adenosine (Homo sapiens): relations recorded in Recon X
Pathway Commons derived these pairs by rule from the database's reactions. Any PMIDs belong to those reactions, and may not test the pair.

adenosine is produced from 3'-AMP(2-); L-adenosylselenohomocysteine [PMID 1711890, 7305945]; S-adenosyl-L-homocysteine [PMID 2596825, 12590576]; adenine [PMID 6087295, 9305963]; adenosine 5'-monophosphate [PMID 1550832, 11133996, 14578500]; alpha-D-ribose 1-phosphate(2-) [PMID 6087295, 9305963].
adenosine is used to produce S-adenosyl-L-homocysteine [PMID 2596825, 12590576]; adenine [PMID 6087295, 9305963]; adenosine 5'-monophosphate [PMID 16816105]; alpha-D-ribose 1-phosphate(2-) [PMID 6087295, 9305963]; ammonium [PMID 3182793, 12381379, 15016824]; dGDP(3-) [PMID 16816105]; inosine [PMID 3182793, 12381379, 15016824, 15926889, 20147294].
adenosine reacts with L-homocysteine [PMID 2596825, 12590576]; dGTP [PMID 16816105]; hydrogenphosphate [PMID 6087295, 9305963].